Automatic matches of the figure's words to Homo sapiens gene names (unchecked): BAD, MYC, BCL2, BAX, SEMA3B, PTEN, CCND1, CDK2, CDK6, CDK4, MDM2

Caption: Regulation of p53 can occur through the MDM2 oncogene which reduces p53 levels through degradation by ubiquitination. MDM2 can in turn be inhibited by the tumor suppressor p14ARF, an isoform of CDKN2A. As such, the genes that encode MDM2 and p14ARF are commonly altered in lung cancer through amplification and loss of expression, respectively–. The CDKN2A/RB1 pathway controls G1 to S phase cell cycle progression. RB acts as a tumor suppressor by acting with E2F proteins to repress transcription of genes necessary for the G1-S phase transition. RB is inhibited by hyperphosphorylation by CDK-CCND1 complexes (complexes between CDK4 or CDK6 and CCND1), and in turn, formation of CDK-CCND1 complexes can be inhibited by the p16 isoform of CDNK2A. Nearly all constituents of the CDKN2A/RB pathway have been shown to be altered in lung cancer through mutations (CDK4 and CDKN2A), deletions (RB1 and CDKN2A), amplifications (CDK4 and CCDN1), methylation silencing (CDKN2A and RB1), and phosphorylation (RB)–.
Paper: Molecular Biology of Lung Cancer: Clinical Implications. Jill E. Larsen, et al. Clin Chest Med. ;32(4):703-740. PMC3367865, F5
Pathway figure: Molecular Biology of Lung Cancer: Clinical Implications
